MNXR195645: trihydroxystilbene synthase

Reaction: 3 malonyl-CoA (MNXM1106093) + 4-coumaroyl-CoA (MNXM1363815) + 3 H(+) (MNXM1) = 4 CO2 (MNXM13) + 4 CoA (MNXM727276) + trans-resveratrol (MNXM727883)
Mass and charge balanced.
Compounds:
- malonyl-CoA (MNXM1106093; chebi:57384), C24H33N7O19P3S, charge -5, SMILES CC(C)(COP(=O)([O-])OP(=O)([O-])OC[C@H]1O[C@@H](N2C=NC3=C2N=CN=C3N)[C@H](O)[C@@H]1OP(=O)([O-])[O-])[C@@H](O)C(=O)NCCC(=O)NCCSC(=O)CC(=O)[O-]
- 4-coumaroyl-CoA (MNXM1363815; chebi:57355), C30H38N7O18P3S, charge -4, SMILES CC(C)(COP(=O)([O-])OP(=O)([O-])OC[C@H]1O[C@@H](N2C=NC3=C2N=CN=C3N)[C@H](O)[C@@H]1OP(=O)([O-])[O-])[C@@H](O)C(=O)NCCC(=O)NCCSC(=O)C=CC1=CC=C(O)C=C1
- H(+) (MNXM1; mnx:PROTON), H, charge 1, SMILES [H+]
- CO2 (MNXM13; chebi:16526), CO2, charge 0, SMILES O=C=O
- CoA (MNXM727276; chebi:57287), C21H32N7O16P3S, charge -4, SMILES CC(C)(COP(=O)([O-])OP(=O)([O-])OC[C@H]1O[C@@H](N2C=NC3=C2N=CN=C3N)[C@H](O)[C@@H]1OP(=O)([O-])[O-])[C@@H](O)C(=O)NCCC(=O)NCCS
- trans-resveratrol (MNXM727883; chebi:45713), C14H12O3, charge 0, SMILES OC1=CC=C(/C=C/C2=CC(O)=CC(O)=C2)C=C1
EC numbers: 2.3.1.95 (trihydroxystilbene synthase)

The same reaction in each source database:
- Rhea 11936: 4-coumaroyl-CoA + 3 malonyl-CoA + 3 H(+) = trans-resveratrol + 4 CO2 + 4 CoA
